Proteomics and phosphoproteomics driven identification of the aberrant regulation of signalling pathways leading to poor patient survival
Onco-Multi-OMICS Approach: A New Frontier in Cancer Research. Sajib Chakraborty, et al. Biomed Res Int. 2018;2018:9836256. PMC6192166, F3

Proteomics and phosphoproteomics driven identification of the aberrant regulation of signalling pathways leading to poor patient survival. (a) Aberrant PDGFRB signalling pathway induces angiogenesis in patients and results in poor survival. Phosphorylated and unphosphorylated forms of proteins are indicated by blue and orange color. The directions of arrows indicate the regulation—up and down arrows indicate upregulation and downregulation, respectively. Colors of the arrows indicate the phosphoform or the total protein detected by (phospho)proteomics experiments. Blue and red arrows indicate phospho- and total protein, respectively. (b) Integrin-linked kinase pathway induces cell mobility and invasion, leading to poor patient survival. Two signalling pathways, MAPK (green) and PI3K (purple), are highlighted. Both these pathways were found to be upregulated in cancer patients with poor survival.

Automatic matches of the figure's words to Homo sapiens gene names (unchecked): PDGFRB, SHC1, GRB2, PLCG1, SOS1, JAK1, JAK2, RASA1, PRKCB, PRKCA, STAT1, STAT3, HRAS, RAF1, STAT6, SRF, FOS, ELK1, JUN, MAPK10, CRK, SORBS1, DOCK1, ZYX, TNS1, SRC, VASP, ARHGEF7, CSK, GIT2, VCL, TLN1, PXN, ILK, VAV2, RAC2, CAPNS1, PTK2, RAC3, AKT1, AKT2, AKT3, SHC3, MYLK2, RHO
